Organism: Lactococcus lactis subsp. cremoris (strain SK11)

Sub-pathway: AMP from ADP
Step 1 of 1: Adenylate kinase, gene adk (LACR_2380), UniProt Q02W46, EC 2.7.4.3
  AMP + ATP = 2 ADP [RHEA:12973]
  Location: Cytoplasm
  Evidence for the pathway: by sequence model

Sub-pathway: AMP from adenine
Step 1 of 1: Adenine phosphoribosyltransferase, gene apt (LACR_0657), UniProt Q031A0, EC 2.4.2.7
  AMP + diphosphate = 5-phospho-alpha-D-ribose 1-diphosphate + adenine [RHEA:16609]
  Location: Cytoplasm
  Evidence for the pathway: by sequence model

Pathway: AMP biosynthesis via salvage pathway (purine metabolism) in Lactococcus lactis subsp. cremoris (strain SK11).
